Penicillamine
Oryctolagus cuniculus, Comparative Toxicogenomics Database, MeSH D010396

Interactions in context:
- Penicillamine inhibits the reaction [[cupric chloride co-treated with Homocysteine] results in increased expression of PDE5A protein] (PMID 18097500)

Effects on cell and tissue processes:
- Penicillamine results in decreased cell cycle, in Cartilage, Articular, Chondrocytes, Cells, Cultured (PMID 3170647)
- Penicillamine results in decreased cell cycle, in Fibroblasts, Cells, Cultured (PMID 3170647)
- Penicillamine results in decreased cell population proliferation, in Cartilage, Articular, Chondrocytes, Cells, Cultured (PMID 3170647)
- Penicillamine results in decreased cell population proliferation, in Fibroblasts, Cells, Cultured (PMID 3170647)
